EC 2.6.1.35: glycine--oxaloacetate transaminase

Reaction catalysed:
- oxaloacetate + glycine = glyoxylate + L-aspartate
Other names: glycine--oxaloacetate aminotransferase
Class: Transferases (EC 2.-.-.-) > Transferring nitrogenous groups (EC 2.6.-.-) > Transaminases (EC 2.6.1.-)
Rhea reactions: oxaloacetate + glycine = glyoxylate + L-aspartate (RHEA:17141)
Cofactors recorded on its proteins: pyridoxal 5'-phosphate (1)

Swiss-Prot proteins (1 in 1 organisms):
- Paracoccus denitrificans (strain Pd 1222): bhcA (A1B8Z3)
